# LLGL1 (LLGL scribble cell polarity complex component 1)

Organism: Homo sapiens
Source: PhosphoSitePlus regulatory sites

Modified sites with a known effect (5):
- S655 phosphorylation: GPLSRVKsLKKSLRQ | function: intracellular localization | PMID 34717957
- S659 phosphorylation: RVKSLKKsLRQSFRR | function: intracellular localization | PMID 34717957
- S663 phosphorylation: LKKSLRQsFRRIRKS | function: intracellular localization | PMID 12725730; 34717957
- S670 phosphorylation: SFRRIRKsRVSGKKR | function: intracellular localization | PMID 34717957
- S673 phosphorylation: RIRKSRVsGKKRAAN | function: intracellular localization | PMID 34717957

Protein type: Cell adhesion; Cytoskeletal; Motility/polarity/chemotaxis
UniProt: Q15334
